Il27 (MGI:MGI:2384409)
GO-CAM causal activity model. Organism: Mus musculus.

Annotated activities:
- Il27 has interleukin-27 receptor binding [PMID 12121660]
- Il27 acts causally upstream of or within positive regulation of defense response to virus by host [PMID 25268627]
- Il27 acts causally upstream of or within regulation of T cell proliferation [PMID 12121660]
- Il27 has protein binding; input Ebi3 [PMID 12121660]
- Il27 has protein binding; input Il27ra [PMID 12121660]
- Il27 has signaling receptor binding [PMID 12121660]
Other statements:
- Il27 (located in extracellular region) [PMID 12121660]